mevastatin
Homo sapiens, Comparative Toxicogenomics Database, MeSH C012258

Mevastatin results in increased phosphorylation of protein:
- FOXO1, MAPK8, MAPK9, NCF1, NFE2L2 (PMID 39431643)

Mevastatin results in increased expression of mRNA:
- BMP2 (PMID 10814523)
- CYP3A4 (PMID 12235278)
- HMOX1 (PMID 39431643)

Mevastatin results in increased expression of protein:
- BMP2 (PMID 10814523)
- HMOX1 (PMID 39431643)

Mevastatin results in decreased lipidation of protein:
- RHOA (PMID 17322126)

Interactions in context:
- CYBB protein affects the reaction [mevastatin results in increased expression of HMOX1 protein] (PMID 39431643)
- [mevastatin results in increased activity of NR1I2 protein] which results in increased expression of CYP3A4 mRNA (PMID 17041008)
- NR1I2 protein promotes the reaction [mevastatin results in increased expression of CYP3A4 mRNA] (PMID 12235278)
- 5-amino-7-(cyclohexylamino)-1-ethyl-6-fluoro-4-oxo-1,4-dihydroquinoline-3-carboxylic acid inhibits the reaction [mevastatin results in increased phosphorylation of FOXO1 protein] (PMID 39431643)
- FOXO1 protein affects the reaction [mevastatin results in increased expression of HMOX1 protein] (PMID 39431643)
- pyrazolanthrone inhibits the reaction [mevastatin results in increased phosphorylation of FOXO1 protein] (PMID 39431643)
- 5-amino-7-(cyclohexylamino)-1-ethyl-6-fluoro-4-oxo-1,4-dihydroquinoline-3-carboxylic acid inhibits the reaction [mevastatin results in increased expression of HMOX1 mRNA] (PMID 39431643)
- 5-amino-7-(cyclohexylamino)-1-ethyl-6-fluoro-4-oxo-1,4-dihydroquinoline-3-carboxylic acid inhibits the reaction [mevastatin results in increased expression of HMOX1 protein] (PMID 39431643)
- acetovanillone inhibits the reaction [mevastatin results in increased expression of HMOX1 protein] (PMID 39431643)
- Cycloheximide inhibits the reaction [mevastatin results in increased expression of HMOX1 protein] (PMID 39431643)
- Dactinomycin inhibits the reaction [mevastatin results in increased expression of HMOX1 mRNA] (PMID 39431643)
- Dactinomycin inhibits the reaction [mevastatin results in increased expression of HMOX1 protein] (PMID 39431643)
- diphenyleneiodonium inhibits the reaction [mevastatin results in increased expression of HMOX1 protein] (PMID 39431643)
- KEAP1 protein affects the reaction [mevastatin results in increased expression of HMOX1 mRNA] (PMID 39431643)
- KEAP1 protein affects the reaction [mevastatin results in increased expression of HMOX1 protein] (PMID 39431643)
- MAPK14 protein affects the reaction [mevastatin results in increased expression of HMOX1 protein] (PMID 39431643)
- MAPK8 protein affects the reaction [mevastatin results in increased expression of HMOX1 protein] (PMID 39431643)
- mevastatin promotes the reaction [NFE2L2 protein binds to HMOX1 promoter] (PMID 39431643)
- NCF1 protein affects the reaction [mevastatin results in increased expression of HMOX1 protein] (PMID 39431643)
- NFE2L2 protein affects the reaction [mevastatin results in increased expression of HMOX1 mRNA] (PMID 39431643)
- NFE2L2 protein affects the reaction [mevastatin results in increased expression of HMOX1 protein] (PMID 39431643)
- pyrazolanthrone inhibits the reaction [mevastatin results in increased expression of HMOX1 mRNA] (PMID 39431643)
- pyrazolanthrone inhibits the reaction [mevastatin results in increased expression of HMOX1 protein] (PMID 39431643)
- mevastatin promotes the reaction [IL1B protein results in increased expression of SELE protein] (PMID 10946302)
- Acetylcysteine inhibits the reaction [mevastatin results in increased phosphorylation of MAPK8 protein] (PMID 39431643)
- Edaravone inhibits the reaction [mevastatin results in increased phosphorylation of MAPK8 protein] (PMID 39431643)
- pyrazolanthrone inhibits the reaction [mevastatin results in increased phosphorylation of MAPK8 protein] (PMID 39431643)
- Acetylcysteine inhibits the reaction [mevastatin results in increased phosphorylation of MAPK9 protein] (PMID 39431643)
- Edaravone inhibits the reaction [mevastatin results in increased phosphorylation of MAPK9 protein] (PMID 39431643)
- pyrazolanthrone inhibits the reaction [mevastatin results in increased phosphorylation of MAPK9 protein] (PMID 39431643)
- acetovanillone inhibits the reaction [mevastatin results in increased phosphorylation of NCF1 protein] (PMID 39431643)
- diphenyleneiodonium inhibits the reaction [mevastatin results in increased phosphorylation of NCF1 protein] (PMID 39431643)
- pyrazolanthrone inhibits the reaction [mevastatin results in increased phosphorylation of NFE2L2 protein] (PMID 39431643)
- mevastatin inhibits the reaction [TNF protein results in increased phosphorylation of RELA protein] (PMID 39431643)
- Mevalonic Acid inhibits the reaction [mevastatin results in decreased lipidation of RHOA protein] (PMID 17322126)
- mevastatin promotes the reaction [TNF protein results in increased expression of SELE protein] (PMID 10946302)
- mevastatin inhibits the reaction [TNF protein results in increased expression of VCAM1 protein] (PMID 39431643)

Effects on cell and tissue processes:
- [mevastatin co-treated with Vorinostat] results in increased cell death, in Pancreas, Cell Line, Tumor (PMID 18025282)
- mevastatin results in increased cell death, in Thorax, Cell Line, Tumor (PMID 24518598)
- mevastatin results in increased cell death, in Larynx, Cell Line, Tumor (PMID 24518598)
- mevastatin results in decreased cell population proliferation, in Cell Line, Tumor (PMID 18199328)
- acetovanillone inhibits the reaction [mevastatin results in increased NAD(P)H oxidase H2O2-forming activity], in Heart, Fibroblasts, Cells, Cultured (PMID 39431643)
- diphenyleneiodonium inhibits the reaction [mevastatin results in increased NAD(P)H oxidase H2O2-forming activity], in Heart, Fibroblasts, Cells, Cultured (PMID 39431643)
- Edaravone inhibits the reaction [mevastatin results in increased NAD(P)H oxidase H2O2-forming activity], in Heart, Fibroblasts, Cells, Cultured (PMID 39431643)
- mevastatin results in increased NAD(P)H oxidase H2O2-forming activity, in Heart, Fibroblasts, Cells, Cultured (PMID 39431643)
- Mevalonic Acid inhibits the reaction [mevastatin results in increased negative regulation of cell population proliferation], in MCF-7 Cells (PMID 15450939)
- mevastatin results in increased negative regulation of cell population proliferation, in MCF-7 Cells (PMID 15450939)
- acetovanillone inhibits the reaction [[mevastatin results in increased reactive oxygen species metabolic process] which results in increased abundance of Reactive Oxygen Species], in Heart, Fibroblasts, Cells, Cultured (PMID 39431643)
- diphenyleneiodonium inhibits the reaction [[mevastatin results in increased reactive oxygen species metabolic process] which results in increased abundance of Reactive Oxygen Species], in Heart, Fibroblasts, Cells, Cultured (PMID 39431643)
- Edaravone inhibits the reaction [[mevastatin results in increased reactive oxygen species metabolic process] which results in increased abundance of Reactive Oxygen Species], in Heart, Fibroblasts, Cells, Cultured (PMID 39431643)
- mevastatin results in increased reactive oxygen species metabolic process, in Heart, Fibroblasts, Cells, Cultured (PMID 39431643)
- [mevastatin results in increased reactive oxygen species metabolic process] which results in increased abundance of Hydrogen Peroxide, in Heart, Fibroblasts, Cells, Cultured (PMID 39431643)
- [mevastatin results in increased reactive oxygen species metabolic process] which results in increased abundance of Reactive Oxygen Species, in Heart, Fibroblasts, Cells, Cultured (PMID 39431643)
- [mevastatin results in increased reactive oxygen species metabolic process] which results in increased abundance of Superoxides, in Heart, Fibroblasts, Cells, Cultured (PMID 39431643)
